Organism: Arabidopsis thaliana
Source: AraCyc 15.0

Reactions in order:
1. (3S)-2,3-epoxy-2,3-dihydrosqualene => baruol (EC 5.4.99.57)
   enzyme: baruol synthase, encoded by BARS1 (AT4G15370.1); evidence: experimental, PMID 17705488

Genes (1): BARS1

Pathway name: baruol biosynthesis

Identifier: PWY-6008
Pathway class: Triterpenoid Biosynthesis
Linked pathways: (3S)-2,3-epoxy-2,3-dihydrosqualene -> epoxysqualene biosynthesis
Evidence: experimental
References: PMID 17705488

Summary:
Triterpene compounds are plant secondary metabolites that are often involved in plant defense and may also have beneficial effects when ingested by humans. They arise from numerous different cyclizations of 2,3-oxidosqualene catalyzed by various oxidosqualene cyclases (OSCs) [PMID 16581287, 17446857, 10536024]. Attempts to determine the functional specificity of members of the OSC family of enzymes in Arabidopsis led to the discovery that BARS1 produces baruol, when expressed in yeast or examined in vitro [PMID 17705488]. This compound has not yet been isolated from Arabidopsis, but it has been found in a specimen of the Maytenus blepharodes Lundell tree, collected in Panama. 

The identification of baruol in Arabidopsis should help to confirm the presence of this biosynthetic pathway and further characterization of BARS1 should clarify its biological importance. This enzyme also produces 22 minor triterpenes with quite different structures when it is analyzed in a heterologous system [PMID 17705488]. So, further work will also help to elucidate whether these products are generated in Arabidopsis and, if so, what role they play in plant survival.
